bafilomycin A1
Oryctolagus cuniculus, Comparative Toxicogenomics Database, MeSH C040929

Effects on cell and tissue processes:
- [bafilomycin A1 results in decreased endosomal lumen acidification] which results in decreased uptake of Iron, in Reticulocytes, Cells, Cultured (PMID 8735697)
- [bafilomycin A1 results in decreased endosomal lumen acidification] which results in decreased uptake of Manganese, in Reticulocytes, Cells, Cultured (PMID 8735697)
